2,3-dehydroacyl-CoA:1,2-diacylglycerol O-acyltransferase
KEGG reaction R02694

Equation
2,3-Dehydroacyl-CoA + 1,2-Diacyl-sn-glycerol <=> CoA + Triacylglycerol

Compounds
- CoA (C00010, C21H36N7O16P3S)
- Triacylglycerol (C00422, C6H5O6R3)
- 2,3-Dehydroacyl-CoA (C00605, C24H37N7O17P3SR)
- 1,2-Diacyl-sn-glycerol (C00641, C5H6O5R2)

Substrate-product pairs
- CoA / 2,3-Dehydroacyl-CoA (RC00004)
- Triacylglycerol / 1,2-Diacyl-sn-glycerol (RC00041)

Enzymes
- diacylglycerol O-acyltransferase (EC 2.3.1.20)
